Pla2g10, phospholipase A2, group X (Rattus norvegicus)

Lipid-related gene in the LIPID MAPS Proteome Database (LMP012584). Gene ID 29359. UniProt Q9QZT3.

Synonyms: PLA2GX; sPLA2-X;
Alternate names: group 10 secretory phospholipase A2; GX sPLA2; group X phospholipase A2; phospholipase A2, group 10; group X secretory phospholipase A2; phosphatidylcholine 2-acylhydrolase 10; phosphatidylcholine 2-acylhydrolase GX;
Map Location: 10q11
EC Number: 3.1.1.4
Summary: mouse homolog has phospholipase A2 activity [RGD, Feb 2006]
Catalytic Activity: Phosphatidylcholine + H(2)O = 1- acylglycerophosphocholine + a carboxylate. {ECO:0000255 PROSITE- ProRule:PRU10035, ECO:0000255 PROSITE-ProRule:PRU10036}.
Cofactor: Name=Ca(2+); Xref=ChEBI:CHEBI:29108; Evidence= ; Note=Binds 1 Ca(2+) ion per subunit. ;
Function: PA2 catalyzes the calcium-dependent hydrolysis of the 2- acyl groups in 3-sn-phosphoglycerides. Has a powerful potency for releasing arachidonic acid from cell membrane phospholipids (By similarity)
Similarity: Belongs to the phospholipase A2 family
Subcellular Location: Secreted.
KEGG pathways: alpha-Linolenic acid metabolism; Arachidonic acid metabolism; Ether lipid metabolism; Fat digestion and absorption; Glycerophospholipid metabolism; Linoleic acid metabolism; Metabolic pathways; Pancreatic secretion; Ras signaling pathway; Vascular smooth muscle contraction
GO function: calcium ion binding (IEA); phospholipase A2 activity (IDA)
GO process: lipid catabolic process (IEA); phospholipid metabolic process (IEA)
GO component: extracellular region (TAS)
Domains: Phospholipase A2; Phospholipase A2 domain; Phospholipase A2, active site